Curated chemical-gene interactions, Comparative Toxicogenomics Database
Organism: organism not stated

Interactions in context:
- the compound binds to and results in increased activity of ESR2 protein (PMID 15615701, 15912132, 15994857)

Compound: 2,3-bis(4-hydroxyphenyl)-propionitrile (MeSH C486182)
